Regulated operon: lytR
Organism: Bacillus subtilis 168
Source: DBTBS 4.1

Genes
Genes Synonyms Direction Genome position Function COG ID
lytR
+ 3663281..3664201 COG1316K

Operon evidence: Genome analysis
Reference: Lazarevic V, et al. (1992), Genbank M87645

Promoters

Binding factor Regulation Location Absolute position Binding seq.(cis-element) Experimental evidence
LytR Negative ND ND ND Lazarevic V (1992): DB
SigA Promoter -39:+5 3663218..3663261 AGAGTTGTATTTATTGGAAATTTAACTCATAATGAAAGTAATTT Lazarevic V, et al. (1992): PE
Huang X & Helmann JD (1998): RG PE RO
SigX Promoter -36:+6 3663161..3663202 AATGAAACTTTTTTTTATAAAAAACGACTATTTTAGGATTTC Huang X & Helmann JD (1998): DB RG PE
Lazarevic V, et al. (1992): PE

Terminator

Terminator sequence Absolute position Position from stop codon Free energy [kcal/mol] Downstream of
AAAAAGAAGCTTCGCACAATGTGCAAAGCTTCTTTTTTATTTGCCTG
     >>>>>>>>>>>>   <<<<<<<<<<<<
3664210..3664236
9..35
-16.6
lytR
